DNA cytosine (cpd11763) in ModelSEED biochemistry

formula C19H26N3O17P3R2, charge -4, mass 664.0

Synonyms: Cytosine (in DNA); DNA-Cytosine

KEGG C00856; BiGG dnac

Consumed in:
- S-Adenosyl-L-methionine + DNA cytosine <=> S-Adenosyl-homocysteine + H+ + DNA N4-methylcytosine (rxn06293, EC 2.1.1.113)
- S-Adenosyl-L-methionine + DNA cytosine <=> S-Adenosyl-homocysteine + H+ + DNA 5-methylcytosine (rxn06799, EC 2.1.1.37)
- S-Adenosyl-L-methionine + DNA cytosine <=> S-Adenosyl-homocysteine + DNA-N4-Methylcytosine (rxn37908, EC 2.1.1.113)